EC 3.4.24.B4: matrix metalloproteinase-13 (BRENDA) (part 3 of 13)
Reaction: proteolytic degradation of proteins

Metals and ions:
- Ca2+-dependent binding to the specific receptor of osteoblastic and fibroblastic cell lines via residue I125; Rattus norvegicus [Barmina 1999]
- Ca2+ (and Zn2+, absolutely required); Cervus nippon [Zhang 2016]
- Ca2+ (dependent on); Homo sapiens, Mus musculus, Rattus norvegicus [Lu 2010, Heim-Riether 2009, Gao 2010, Li 2011, Taylor 2011]
- Ca2+ (required); Mus musculus, Rattus norvegicus, Homo sapiens [Yang 2009, Lu 2009, Li 2010]
- Ca2+ (three Zn2+ and three Ca2+ ions per crystallographically independent sununit); Homo sapiens [Kohno 2006]
- Zn2+; Mus musculus [Varga 2009]
- Zn2+ (His201, His211, and His 205 are involved in metal ion binding, geometry from crystal structure); Mus musculus [Botos 1999]
- Zn2+ (MMP-13 is a zinc-dependent protease); Homo sapiens [Kothapalli 2010]
- Zn2+ (and Ca2+, absolutely required); Cervus nippon [Zhang 2016]
- Zn2+ (contains zinc); Homo sapiens [Tommasi 2011, Vicini 2011]
- Zn2+ (dependent on); Homo sapiens, Mus musculus, Rattus norvegicus [Lu 2010, Kolodziej 2010b, Gao 2010, Schnute 2010, Li 2011, Leonardi 2010, Taylor 2011]
- Zn2+ (dependent on. MMPs have a conserved active site motif, where a tris(histidine)-bound zinc(II) acts as the catalytic site for substrate hydrolysis); Homo sapiens [Heim-Riether 2009]
- Zn2+ (required); Mus musculus, Rattus norvegicus, Homo sapiens [Yang 2009, Lu 2009, Li 2010]
- Zn2+ (required for catalysis); Mus musculus, Homo sapiens [Mak 2010]
- Zn2+ (three Zn2+ and three Ca2+ ions per crystallographically independent sununit); Homo sapiens [Kohno 2006]
- Zn2+ (zinc binding motif at the catalytic site); Homo sapiens [Leeman 2002]

Activators (+):
- the prodomain of MMP13 determines autoactivation of MMP13 and intracellular degradation of MMP13; Mus musculus, Homo sapiens [Lausch 2009]
- 12-O-tetradecanoyl phorbol 13-acetate (8fold activation of transcriptional activity in chondrocytes); Homo sapiens [Leeman 2002]
- amino phenylmercuric acetate (activation); Homo sapiens [Knaeuper 1997]
- angiotensin II; Mus musculus [Cheng 2009]
- hepatocyte growth factor (stimulation of enzyme expression in osteoarthritic chondrocytes); Homo sapiens [Leeman 2002]
- integrins (e.g. integrin alpha1beta and alpha2beta1, induction via MAPkinase); Homo sapiens [Leeman 2002]
- interleukin-1 (alpha and beta form, induction of enzyme expression, which is inhibited by 15-deoxy-DELTA12,14-prostaglandin J2, induction of enzyme expression in chondrosarcoma cells requires nuclear factor-kappaB nuclear translocation, p38 MAPkinase activity, c-Jun N-terminal kinase activity); Homo sapiens [Leeman 2002]
- interleukin-1alpha (10 ng/ml); Bos taurus [Danfelter 2007]
- interleukin-1beta (activates, hyaluronan inhibits interleukin-1beta-stimulated MMP-13 via CD44 in arthritic chondrocytes); Homo sapiens [Julovi 2010]
- oncostatin (induction of enzyme expression, requires phosphorylation of JAK3); Homo sapiens [Leeman 2002]
- p-aminophenylmercuric acetate (purified proMMP-13 is activated using 1 mM amino phenyl mercuric acid for 20 h at 35°C); Homo sapiens [De Savi 2011]
- Smad (indirect stimulation via regulation of transforming growth factor-beta responsive genes); Homo sapiens [Leivonen 2006]
- stromelysin-1 (concentration-dependent activation by cleavage of the proform); Homo sapiens [Leeman 2002]
- transforming growth factor-beta (enhances MMP-13 expression); Homo sapiens [Leivonen 2006]
- transforming growth factor-beta1 (strong induction of enzyme expression in KMST fibroblasts, increase of enzyme expression by inhibition of p38 mitose-activated protein kinase); Homo sapiens [Leeman 2002]
- Tumor necrosis factor alpha (induction of enzyme expression, which is inhibited by 15-deoxy-DELTA12,14-prostaglandin J2); Homo sapiens [Leeman 2002]

Inhibitors (-):
- MMP-13 activity is not directly inhibited by the imidazo[5,1-c][1,4]thiazine derivative ITZ-1; Homo sapiens, Rattus norvegicus [Kimura 2009]
- design, synthesis and biological evaluation of selective matrix metalloproteinase-13 N-O-isopropyl sulfonamido-based hydroxamate inhibitors as potential therapeutic agents for osteoarthritis, docking study and molecular modelling, overview; Homo sapiens [Nuti 2009]
- development and optimization of potent 3,4-disubstituted benzofuran P1' MMP-13 inhibitors, overview; Homo sapiens [Li 2009]
- development of MMP-13 inhibitors mechanistically distinct from previously reported broad-spectrum MMP inhibitors with improved selectivity and pharmacokinetics. Chondroprotective effect of MMP-13-selective inhibitors; Bos taurus, Homo sapiens [Baragi 2009]
- development of MMP-13 inhibitors mechanistically distinct from previously reported broad-spectrum MMP inhibitors with improved selectivity and pharmacokinetics. Chondroprotective effect of MMP-13-selective inhibitors. Effect of MMP-13 inhibition on cartilage degradation in the rat medial meniscal tear model of osteoarthritis, overview; Rattus norvegicus [Baragi 2009]
- development of MMP-13 selective isonipecotamide alpha-sulfone hydroxamate inhibitors, overview; Homo sapiens [Kolodziej 2010b]
- discovery of (pyridin-4-yl)-2H-tetrazole as a scaffold to identify highly selective MMP-13 inhibitors for the treatment of osteoarthritis; Homo sapiens [Schnute 2010]
- no inhibition of MMP-13 by MMP-3 inhibitor N-isobutyl-N-[4-methoxyphenylsulphonyl] glycyl hydroxamic acid or by doxycycline; Homo sapiens [Li 2010]
- orally active and specific matrix metalloproteinase-13 inhibitors for the treatment of osteoarthritis. Two series, quinazolinones and pyrido[3,4-d]pyrimidin-4-ones, that are potent and specific MMP-13 inhibitors, some of which are orally bioavailable. These specific MMP-13 inhibitors, occupying the unique S1'-specificity pocket, do not bind to the Zn2+ ion, effectively preventing cartilage damage in animal models of osteoarthritis without inducing musculoskeletal side effects when given at extremely high doses to rats; Rattus norvegicus [Li 2008]
- selective inhibition of MMP-13 may be achieved by targeting the hemopexin domain of the protease, which is critical for substrate specificity, systematic cheminformatics-based drug design with virtual screening, overview; Homo sapiens [Kothapalli 2010]
- selectivity and metabolic stability of non-zinc-chelating MMP-13 inhibitors, overview; Homo sapiens [Gao 2010]
- structure-function relationships of different inhibitor types, overview. No inhibition by 27, i.e. CGS27023A; Homo sapiens [Li 2011]
- synthesis of a series of phenyl piperidine alpha-sulfone hydroxamate derivatives, utilizing a combination of solution-phase and resin-bound library technologies, to afford compounds that are potent and highly selective for MMP-13, selectivity analysis compared to other MMPs, overview; Homo sapiens [Kolodziej 2010a]
- (2R)-[1-(tert-butoxycarbonyl)piperidin-4-yl][([5-[4-(dimethylamino)phenyl]thiophen-2-yl]sulfonyl)amino]ethanoic acid; Homo sapiens [Monovich 2009]
- (2R)-N,3-dihydroxy-2-[(3-methylbutyl)(naphthalen-2-ylsulfonyl)amino]propanamide; Homo sapiens [Tommasi 2011]
- (2R)-N-hydroxy-2-[(3-methylbutyl)(naphthalen-2-ylsulfonyl)amino]-2-(tetrahydro-2H-pyran-4-yl)ethanamide; Homo sapiens [Tommasi 2011]
- (2R)-N-hydroxy-3-methyl-2-[(naphthalen-2-ylsulfonyl)amino]butanamide; Homo sapiens [Tommasi 2011]
- (2R)-N-hydroxy-3-methyl-2-[methyl(naphthalen-2-ylsulfonyl)amino]butanamide; Homo sapiens [Tommasi 2011]
- (2R)-N-hydroxy-4-(4-hydroxyphenyl)-2-[(3-methylbutyl)(naphthalen-2-ylsulfonyl)amino]butanamide; Homo sapiens [Tommasi 2011]
- (2R)-N4-hydroxy-2-(3-hydroxybenzyl)-N1-[(1S,2R)-2-hydroxy-2,3-dihydro-1H-inden-1-yl]butanediamide; Homo sapiens [Filomia 2012]
- (2R,3R)-4-[[4-(2-chloro-4-fluorophenoxy)phenyl]sulfonyl]-N,2-dihydroxy-2-methylmorpholine-3-carboxamide; Homo sapiens [Li 2011]
- (2R,4S)-1-((4-[(2-chlorobenzyl)oxy]phenyl)sulfonyl)-N,4-dihydroxypiperidine-2-carboxamide (i.e. rTACE, 50% inhibition at 12 nM); Homo sapiens [Noe 2004]
- (2S,3R)-1-acetyl-N-hydroxy-2-methyl-4-[[4-(2-methylbenzyl)phenyl]sulfonyl]piperidine-3-carboxamide; Homo sapiens [Li 2011]
- (2S,3R)-2-[(cyclopropylmethyl)amino]-N1-hydroxy-N4-[(1S,2R)-2-hydroxy-2,3-dihydro-1H-inden-1-yl]-3-methylbutanediamide; Homo sapiens [Filomia 2012]
- (2Z,5E)-2-(1,2-benzothiazol-3-ylimino)-5-(2-methoxybenzylidene)-1,3-thiazolidin-4-one; Homo sapiens [Vicini 2011]
- (2Z,5E)-2-(1,2-benzothiazol-3-ylimino)-5-(3-methoxybenzylidene)-1,3-thiazolidin-4-one; Homo sapiens [Vicini 2011]
- (3S)-N,3-dihydroxy-4-[(3'-methylbiphenyl-4-yl)sulfonyl]tetrahydro-2H-pyran-3-carboxamide (50% inhibition at 0.43 nM, not inhibitory to aggrecanase); Homo sapiens [Noe 2004]
- (3S)-N,3-dihydroxy-4-[(4'-methylbiphenyl-4-yl)sulfonyl]tetrahydro-2H-pyran-3-carboxamide (50% inhibition at 0.39 nM, not inhibitory to aggrecanase); Homo sapiens [Noe 2004]
- (3S)-N,3-dihydroxy-4-[(4-(2,4-dichlorobenzoxy)phenyl)sulfonyl]tetrahydro-2H-pyran-3-carboxamide (50% inhibition of enzyme at 0.95 nM, 50% inhibition of aggrecanase at 8.1 nM); Homo sapiens [Noe 2004]
- (3S)-N,3-dihydroxy-4-[(4-(2-chlorobenzoxy)phenyl)sulfonyl]tetrahydro-2H-pyran-3-carboxamide (50% inhibition at 2.7 nM); Homo sapiens [Noe 2004]
- (3S)-N,3-dihydroxy-4-[(4-(3-chlorobenzoxy)phenyl)sulfonyl]tetrahydro-2H-pyran-3-carboxamide (50% inhibition at 2.4 nM); Homo sapiens [Noe 2004]
- (3S)-N,3-dihydroxy-4-[(4-(3-methylbenzoxy)phenyl)sulfonyl]tetrahydro-2H-pyran-3-carboxamide (50% inhibition at 5 nM); Homo sapiens [Noe 2004]
- (3S)-N,3-dihydroxy-4-[(4-(4-chlorobenzoxy)phenyl)sulfonyl]tetrahydro-2H-pyran-3-carboxamide (50% inhibition at 0.88 nM, selective for enzyme); Homo sapiens [Noe 2004]
- (3S)-N,3-dihydroxy-4-[(4-(4-methylbenzoxy)phenyl)sulfonyl]tetrahydro-2H-pyran-3-carboxamide (50% inhibition at 1.3 nM); Homo sapiens [Noe 2004]
- (3S,3'S)-astaxanthin (i.e. 3S,3S-dihydoxy-beta, beta-carotene-4,4-dione, active metabolite of some soft drugs, binds to enzyme at or near active site); Homo sapiens [Bikadi 2006]
- (4-[[([5-[2-(ethoxycarbonyl)-1H-indol-5-yl]-1-methyl-1H-pyrazol-3-yl]carbonyl)amino]methyl]phenyl)acetic acid; Homo sapiens [Taylor 2011]
- (4R)-1-[4-(4-fluorophenoxy)benzyl]-N-hydroxy-2-oxoimidazolidine-4-carboxamide; Homo sapiens [Li 2011]
- (4S)-4-[4-(4-fluorophenoxy)phenyl]-N-hydroxy-5-oxo-D-prolinamide; Homo sapiens [Li 2011]
- (E)-2-(4-(2-(biphenyl-4-yl)vinyl)-N-isopropoxyphenylsulfonamido)-N-hydroxyacetamide; Homo sapiens [Nuti 2009]
- (R)-2-(4'-(4-chlorobenzyloxy)-N-isopropoxybiphenyl-4-ylsulfonamido)-N-hydroxy-3-methylbutanamide; Homo sapiens [Nuti 2009]
- (R)-[5-(4'-ethoxyphenyl)-thiophene-2-sulfonylamino]-(1-cyclohexanecarbonyl-piperidin-4-yl)-acetic acid; Homo sapiens [Monovich 2009]
- (R)-[5-(4'-ethoxyphenyl)-thiophene-2-sulfonylamino]-(1-iso-propylcarbamoyl-piperidin-4-yl)-acetic acid; Homo sapiens [Monovich 2009]
- (R)-[5-(4'-ethoxyphenyl)-thiophene-2-sulfonylamino]-[1-(2,2-dimethylpropionyl)-piperidin-4-yl]-acetic acid; Homo sapiens [Monovich 2009]
- (R)-[5-(4'-ethoxyphenyl)-thiophene-2-sulfonylamino]-[1-(2,2-dimethylpropyl)-piperidin-4-yl]-acetic acid; Homo sapiens [Monovich 2009]
- (R)-[5-(4'-ethoxyphenyl)-thiophene-2-sulfonylamino]-[1-(2-methylpropane-1-sulfonyl)-piperidin-4-yl]-acetic acid; Homo sapiens [Monovich 2009]
- (R)-[5-(4'-ethoxyphenyl)-thiophene-2-sulfonylamino]-[1-(3,3-dimethylbutyryl)-piperidin-4-yl]-acetic acid; Homo sapiens [Monovich 2009]
- (R)-[5-(4'-ethoxyphenyl)-thiophene-2-sulfonylamino]-[1-(benzenesulfonyl)-piperidin-4-yl]-acetic acid; Homo sapiens [Monovich 2009]
- (R)-[5-(4'-ethoxyphenyl)-thiophene-2-sulfonylamino]-[1-(methane-1-sulfonyl)-piperidin-4-yl]-acetic acid; Homo sapiens [Monovich 2009]
- (R)-[5-(4'-ethoxyphenyl)-thiophene-2-sulfonylamino]-[1-(phenylmethanesulfonyl)-piperidin-4-yl]-acetic acid; Homo sapiens [Monovich 2009]
- (R)-[5-(4'-ethoxyphenyl)-thiophene-2-sulfonylamino]-[1-(propane-1-sulfonyl)-piperidin-4-yl]-acetic acid; Homo sapiens [Monovich 2009]
- (R)-[5-(4'-ethoxyphenyl)-thiophene-2-sulfonylamino]-[1-(propane-2-sulfonyl)-piperidin-4-yl]-acetic acid; Homo sapiens [Monovich 2009]
- (R)-[5-(4'-ethoxyphenyl)-thiophene-2-sulfonylamino]-[1-(tetrahydropyran-4-carbonyl)-piperidin-4-yl]-acetic acid; Homo sapiens [Monovich 2009]
- (R)-[5-(4'-ethoxyphenyl)-thiophene-2-sulfonylamino]-[1-benzylpiperidin-4-yl]-acetic acid; Homo sapiens [Monovich 2009]
- (R)-[5-(4'-ethoxyphenyl)-thiophene-2-sulfonylamino]-[1-iso-butylpiperidin-4-yl]-acetic acid; Homo sapiens [Monovich 2009]
- (R)-[5-(4'-methoxyphenyl)-thiophene-2-sulfonylamino]-(1-diethylcarbamoylpiperidin-4-yl)-acetic acid; Homo sapiens [Monovich 2009]
- (R)-[5-(4'-methoxyphenyl)-thiophene-2-sulfonylamino]-(1-iso-butyl-piperidin-4-yl)-acetic acid; Homo sapiens [Monovich 2009]
- (R)-[5-(4'-methoxyphenyl)-thiophene-2-sulfonylamino]-(1-isopropylcarbamoyl-piperidin-4-yl)-acetic acid; Homo sapiens [Monovich 2009]
- (R)-[5-(4'-methoxyphenyl)-thiophene-2-sulfonylamino]-(1-tertbutylcarbamoyl-piperidin-4-yl)-acetic acid; Homo sapiens [Monovich 2009]
- (R)-[5-(4'-methoxyphenyl)-thiophene-2-sulfonylamino]-[1-(benzenesulfonyl)-piperidin-4-yl]-acetic acid; Homo sapiens [Monovich 2009]
- (R)-[5-(4'-methoxyphenyl)-thiophene-2-sulfonylamino]-[1-(toluene-4-sulfonyl)-piperidin-4-yl]-acetic acid; Homo sapiens [Monovich 2009]
- (R)-[5-(4-ethoxyphenyl)-thiophene-2-sulfonylamino]-[1-(butane-1-sulfonyl)-piperidin-4-yl]-acetic acid; Homo sapiens [Monovich 2009]
- 1,10-phenanthroline (1 mM, no residual activity); Cervus nippon [Zhang 2016]
- 1,5-anhydro-2,3-dideoxy-3-[[4-(2,4-dichlorophenoxy)phenyl]sulfonyl]-4-C-(hydroxycarbamoyl)-D-threo-pentitol; Homo sapiens [Li 2011]
- 1-(4-[[4-(hydroxycarbamoyl)tetrahydro-2H-pyran-4-yl]sulfonyl]phenyl)-N,N-bis[4-(1-hydroxyethyl)piperazin-1-yl]piperidine-4-carboxamide; Homo sapiens [Kolodziej 2010b]
- 1-(4-[[4-(hydroxycarbamoyl)tetrahydro-2H-pyran-4-yl]sulfonyl]phenyl)-N,N-bis[4-(1-methoxyethyl)piperazin-1-yl]piperidine-4-carboxamide; Homo sapiens [Kolodziej 2010b]
- 1-(4-[[4-(hydroxycarbamoyl)tetrahydro-2H-pyran-4-yl]sulfonyl]phenyl)-N,N-bis[4-(2-methoxyphenyl)piperazin-1-yl]piperidine-4-carboxamide; Homo sapiens [Kolodziej 2010b]
- 1-(4-[[4-(hydroxycarbamoyl)tetrahydro-2H-pyran-4-yl]sulfonyl]phenyl)-N,N-bis[4-(2-phenylethyl)piperazin-1-yl]piperidine-4-carboxamide; Homo sapiens [Kolodziej 2010b]
- 1-(4-[[4-(hydroxycarbamoyl)tetrahydro-2H-pyran-4-yl]sulfonyl]phenyl)-N,N-bis[4-(propan-2-yl)piperazin-1-yl]piperidine-4-carboxamide; Homo sapiens [Kolodziej 2010b]
- 1-(4-[[4-(hydroxycarbamoyl)tetrahydro-2H-pyran-4-yl]sulfonyl]phenyl)-N,N-bis[4-(pyrazin-2-yl)piperazin-1-yl]piperidine-4-carboxamide; Homo sapiens [Kolodziej 2010b]
- 1-(4-[[4-(hydroxycarbamoyl)tetrahydro-2H-pyran-4-yl]sulfonyl]phenyl)-N,N-bis[4-(pyridin-2-yl)piperazin-1-yl]piperidine-4-carboxamide; Homo sapiens [Kolodziej 2010b]
- 1-(4-[[4-(hydroxycarbamoyl)tetrahydro-2H-pyran-4-yl]sulfonyl]phenyl)-N,N-bis[4-(pyridin-4-yl)piperazin-1-yl]piperidine-4-carboxamide; Homo sapiens [Kolodziej 2010b]
- 1-(4-[[4-(hydroxycarbamoyl)tetrahydro-2H-pyran-4-yl]sulfonyl]phenyl)-N,N-bis[4-(pyrimidin-4-yl)piperazin-1-yl]piperidine-4-carboxamide; Homo sapiens [Kolodziej 2010b]
- 1-(4-amino-2-methylquinolin-6-yl)-3-(4-methoxyphenyl)urea; Homo sapiens [Li 2011]
- 1-(4-phenoxyphenyl)-1,7,9-triazaspiro[4.5]decane-2,6,8,10-tetrone; Homo sapiens [Li 2011]
- 1-(4-phenoxyphenyl)-1,7,9-triazaspiro[4.5]decane-2,6,8,10-tetrone (comparison of selectivity with other matrix metalloproteinases); Homo sapiens [Kim 2005]
- 1-(6-[4-[4-(4-fluorophenyl)-1,3-oxazol-2-yl]phenoxy]pyridin-3-yl)-1,7,9-triazaspiro[4.5]decane-6,8,10-trione; Homo sapiens [Li 2011]
- 1-[4-((4-phenoxy)phenoxy)phenyl]-1,7,9-triazaspiro[4.5]decane-2,6,8,10-tetrone (comparison of selectivity with other matrix metalloproteinases); Homo sapiens [Kim 2005]
- 1-[4-(1,3-benzodioxol-5-yloxy)phenyl]-1,7,9-triazaspiro[4.5]decane-2,6,8,10-tetrone (comparison of selectivity with other matrix metalloproteinases); Homo sapiens [Kim 2005]
- 1-[4-(3-methoxyphenoxy)phenyl]-1,7,9-triazaspiro[4.5]decane-2,6,8,10-tetrone (comparison of selectivity with other matrix metalloproteinases); Homo sapiens [Kim 2005]
- 1-[4-(4-chlorophenoxy)phenyl]-1,7,9-triazaspiro[4.5]decane-2,6,8,10-tetrone (comparison of selectivity with other matrix metalloproteinases); Homo sapiens [Kim 2005]
- 1-acetyl-4-hydroxypyrrolidine-2-carboxylic acid (binding structure, modelling, overview); Homo sapiens [Kothapalli 2010]
- 1-cyclopropyl-4-[(4-[4-[(1,3-dibenzyl-1,3-dimethyltriazan-2-yl)carbonyl]piperidin-1-yl]phenyl)sulfonyl]-N-hydroxypiperidine-4-carboxamide; Homo sapiens [Kolodziej 2010b]
- 1-cyclopropyl-4-[[4-(4-[[4-(2,3-dimethylphenyl)piperazin-1-yl]carbonyl]piperidin-1-yl)phenyl]sulfonyl]-N-hydroxypiperidine-4-carboxamide; Homo sapiens [Kolodziej 2010b]
- 1-cyclopropyl-N-hydroxy-4-([4-[4-(4-methoxyphenyl)piperazin-1-yl]phenyl]sulfonyl)piperidine-4-carboxamide (pH not specified in the publication, temperature not specified in the publication); Homo sapiens [Kolodziej 2010a]
- 1-cyclopropyl-N-hydroxy-4-[(4-[4-[4-(trifluoromethyl)phenyl]piperazin-1-yl]phenyl)sulfonyl]piperidine-4-carboxamide (pH not specified in the publication, temperature not specified in the publication); Homo sapiens [Kolodziej 2010a]
- 1-cyclopropyl-N-hydroxy-4-[[4-(4-phenylpiperazin-1-yl)phenyl]sulfonyl]piperidine-4-carboxamide (pH not specified in the publication, temperature not specified in the publication); Homo sapiens [Kolodziej 2010a]
- 2,3-dihydro-1,4-benzodioxine-2-carboxylic acid (binding structure, modelling, overview); Homo sapiens [Kothapalli 2010]
- 2,3-dihydro-1,4-benzodioxine-5-carboxylic acid (binding structure, modelling, overview); Homo sapiens [Kothapalli 2010]
- 2-(2-[(2-chlorobenzoyl)amino]-1,3-thiazol-4-yl)acetic acid (binding structure, modelling, overview); Homo sapiens [Kothapalli 2010]
- 2-(4'-(4-chlorobenzyloxy)-N-isopropoxybiphenyl-4-ylsulfonamido)-N-hydroxyacetamide; Homo sapiens [Nuti 2009]
- 2-(4'-butoxy-N-isopropoxybiphenyl-4-ylsulfonamido)-N-hydroxyacetamide; Homo sapiens [Nuti 2009]
- 2-(5-((4-butylphenyl)ethynyl)-N-isopropoxythiophene-2-sulfonamido)-N-hydroxyacetamide; Homo sapiens [Nuti 2009]
- 2-(5-(4-ethylphenyl)-N-isopropoxythiophene-2-sulfonamido)-N-hydroxyacetamide; Homo sapiens [Nuti 2009]
- 2-(5-(4-fluorophenyl)-N-isopropoxythiophene-2-sulfonamido)-N-hydroxyacetamide; Homo sapiens [Nuti 2009]
- 2-(benzo[d]isothiazol-3-ylimino)-5-(4-methoxybenzylidene)thiazolidin-4-one (potent and selective MMP-13 inhibitor); Homo sapiens [Vicini 2011]
- 2-(ethyl[[4-(prop-1-yn-1-yloxy)phenyl]sulfonyl]amino)-5-phenylpentane(thioperox)ic O-acid; Homo sapiens [Li 2011]
- 2-[(4-chlorobenzyl)sulfanyl]-6-methylpyrimidin-4-ol (competitive); Homo sapiens [Li 2011]
- 2-[[(4'-[[(5-bromo-4-methoxy-3-methyl-1-benzofuran-2-yl)carbonyl]amino]biphenyl-4-yl)sulfonyl]methyl]-3-methylbutanoic acid; Homo sapiens [Li 2011]
- 2-[[(4'-chlorobiphenyl-4-yl)oxy]methyl]-N-hydroxy-4-(4-oxo-1,2,3-benzotriazin-3(4H)-yl)butanamide; Homo sapiens [Li 2011]
- 2-[[(4'-cyanobiphenyl-4-yl)oxy]methyl]-N-hydroxy-4-(4-oxo-1,2,3-benzotriazin-3(4H)-yl)butanamide; Homo sapiens [Li 2011]
- 2-[[[4-(4-chlorophenoxy)phenyl]sulfonyl](methyl)amino]-N-hydroxy-3-[(4-methylpiperazin-1-yl)methyl]benzamide; Homo sapiens [Li 2011]
- 2-[benzyl[(4-methoxyphenyl)sulfonyl]amino]-N-hydroxy-3,5-dimethylbenzamide (WAY- 152177); Homo sapiens [Li 2011]
- 2-butanoyl-1H-indole-5-carboxamide; Homo sapiens [Taylor 2011]
- 2-chloro-N-[3-(5-[[(1S)-1-cyclohexyl-2-(methylamino)-2-oxoethyl]carbamoyl]furan-2-yl)benzyl]pyridine-4-carboxamide; Homo sapiens [Gao 2010]
- 2-chloro-N-[3-(5-[[(1S)-1-cyclohexyl-2-(methylamino)-2-oxoethyl]carbamoyl]furan-2-yl)benzyl]pyrimidine-4-carboxamide; Homo sapiens [Gao 2010]
- 2-fluoro-N-hydroxy-6-([4-[4-(trifluoromethoxy)phenoxy]piperidin-1-yl]sulfonyl)benzamide; Homo sapiens [Li 2011]
- 2-fluoroisophthalic acid (binding structure, modelling, overview); Homo sapiens [Kothapalli 2010]
- 3-(carboxymethyl)-2-methylenepentanedioic acid (binding structure, modelling, overview); Homo sapiens [Kothapalli 2010]
- 3-[(4-methoxyphenyl)sulfonyl]propane-1-thiol; Homo sapiens [Li 2011]
- 3-[(4-phenoxyphenyl)sulfonyl]cyclohexanethiol; Homo sapiens [Li 2011]
- 3-[[4-(phenylsulfanyl)phenyl]sulfonyl]cyclohexanethiol; Homo sapiens [Li 2011]
- 4'-aminobiphenyl-4-sulfonamide (competitive); Homo sapiens [Li 2011]
- 4-((R)-carboxy-[5-[4'-(2-methoxyethoxy)-phenyl]-thiophene-2-sulfonylamino]-methyl)-piperidine-1-carboxylic acid iso-propyl ester; Homo sapiens [Monovich 2009]
- 4-(2-cyanophenoxy)-N-(pyridin-4-ylmethyl)benzamide; Homo sapiens [De Savi 2011]
- 4-(2-phenylethoxy)-N-(pyridin-4-ylmethyl)benzamide; Homo sapiens [De Savi 2011]
- 4-(3-[3-[3-(3,4-difluorobenzyl)-4-oxo-3,4-dihydroquinazolin-6-yl]prop-2-yn-1-yl]phenyl)butanoic acid; Homo sapiens [Li 2011]
- 4-(3-methoxy-4-nitrophenoxy)-N-(pyridin-4-ylmethyl)benzamide; Homo sapiens [De Savi 2011]
- 4-(4-[[(3R)-3-hydroxy-1-azabicyclo[2.2.2]oct-3-yl]ethynyl]phenoxy)-N-(pyridin-4-ylmethyl)benzamide; Homo sapiens [De Savi 2011]
- 4-(4-[[(3R)-3-hydroxy-1-azabicyclo[2.2.2]oct-3-yl]ethynyl]phenoxy)-N-(pyrimidin-4-ylmethyl)benzamide; Homo sapiens [De Savi 2011]
- 4-(4-[[(3S)-3-hydroxy-1-azabicyclo[2.2.2]oct-3-yl]ethynyl]phenoxy)-N-(pyridin-4-ylmethyl)benzamide; Homo sapiens [De Savi 2011]
- 4-(4-[[(3S)-3-hydroxy-1-azabicyclo[2.2.2]oct-3-yl]ethynyl]phenoxy)-N-(pyrimidin-4-ylmethyl)benzamide; Homo sapiens [De Savi 2011]
- 4-(4-[[5-(2-ethoxyethyl)-2,4,6-trioxohexahydropyrimidin-5-yl]oxy]phenoxy)-N-(2-fluorobenzyl)benzamide (50% inhibition at 01.1 nM, comparison with inhibition of matrix metalloproteinases MMP-2, MMP-8, MMP-12); Rattus norvegicus [Reiter 2006]
- 4-(4-[[5-(2-ethoxyethyl)-2,4,6-trioxohexahydropyrimidin-5-yl]oxy]phenoxy)-N-(3-fluorobenzyl)benzamide (50% inhibition at 0.85 nM, comparison with inhibition of matrix metalloproteinases MMP-2, MMP-8, MMP-12); Rattus norvegicus [Reiter 2006]
- 4-(4-[[5-(2-ethoxyethyl)-2,4,6-trioxohexahydropyrimidin-5-yl]oxy]phenoxy)-N-phenylbenzamide (50% inhibition at 0.84 nM, comparison with inhibition of matrix metalloproteinases MMP-2, MMP-8, MMP-12); Rattus norvegicus [Reiter 2006]
- 4-(4-[[5-(2-ethoxyethyl)-2,4,6-trioxohexahydropyrimidin-5-yl]oxy]phenoxy)-N-pyridin-3-ylbenzamide (50% inhibition at 0.40 nM, comparison with inhibition of matrix metalloproteinases MMP-2, MMP-8, MMP-12); Rattus norvegicus [Reiter 2006]
- 4-(4-methylphenoxy)-N-(pyridin-3-ylmethyl)benzamide; Homo sapiens [De Savi 2011]
- 4-(4-methylphenoxy)-N-(pyridin-4-ylmethyl)benzamide; Homo sapiens [De Savi 2011]
- 4-(4-methylphenoxy)-N-[2-(pyridin-4-yl)ethyl]benzamide; Homo sapiens [De Savi 2011]
- 4-(4-nitrophenoxy)-N-(pyridin-4-ylmethyl)benzamide; Homo sapiens [De Savi 2011]
- 4-([(2-([(3-methoxyphenyl)methyl]carbamoyl)-4-oxo-3H,4H-thieno[2,3-d]pyrimidin-5-yl)methoxy]methyl)benzoic acid (highly potent and selective MMP-13 inhibitor. Compound shows shows more than 2600fold selectivity over the other related metalloenzymes. The disodium salt formulation is well absorbed in all species tested at the oral dose of 10-20 mg/kg. Compound is active in in bovine nasal cartilage explants assay); Homo sapiens [Nara 2014a]
- 4-([4-[(5-[[4-(dimethylamino)phenyl]amino]-5-oxopentyl)oxy]phenyl]sulfonyl)-N-hydroxytetrahydro-2H-pyran-4-carboxamide; Homo sapiens [Fobian 2011]
- 4-([4-[4-(2,4-dimethylphenyl)piperazin-1-yl]phenyl]sulfonyl)-N-hydroxytetrahydro-2H-pyran-4-carboxamide (pH not specified in the publication, temperature not specified in the publication); Homo sapiens [Kolodziej 2010a]
- 4-([4-[4-(2-chlorophenyl)piperazin-1-yl]phenyl]sulfonyl)-N-hydroxytetrahydro-2H-pyran-4-carboxamide (pH not specified in the publication, temperature not specified in the publication); Homo sapiens [Kolodziej 2010a]
- 4-([4-[4-(2-chlorophenyl)piperidin-1-yl]phenyl]sulfonyl)-N-hydroxytetrahydro-2H-pyran-4-carboxamide (pH not specified in the publication, temperature not specified in the publication); Homo sapiens [Kolodziej 2010a]
- 4-([4-[4-(2-ethoxyphenyl)piperidin-1-yl]phenyl]sulfonyl)-N-hydroxytetrahydro-2H-pyran-4-carboxamide (pH not specified in the publication, temperature not specified in the publication); Homo sapiens [Kolodziej 2010a]
- 4-([4-[4-(2-fluorophenyl)piperazin-1-yl]phenyl]sulfonyl)-N-hydroxytetrahydro-2H-pyran-4-carboxamide (pH not specified in the publication, temperature not specified in the publication); Homo sapiens [Kolodziej 2010a]
- 4-([4-[4-(4'-fluorobiphenyl-2-yl)piperidin-1-yl]phenyl]sulfonyl)-N-hydroxytetrahydro-2H-pyran-4-carboxamide (pH not specified in the publication, temperature not specified in the publication); Homo sapiens [Kolodziej 2010a]
- 4-([4-[4-(4-chlorophenyl)piperazin-1-yl]phenyl]sulfonyl)-N-hydroxytetrahydro-2H-pyran-4-carboxamide (pH not specified in the publication, temperature not specified in the publication); Homo sapiens [Kolodziej 2010a]
- 4-([4-[4-(4-chlorophenyl)piperidin-1-yl]phenyl]sulfonyl)-N-hydroxytetrahydro-2H-pyran-4-carboxamide (pH not specified in the publication, temperature not specified in the publication); Homo sapiens [Kolodziej 2010a]

References:
[Leeman 2002] Leeman, M.F.; Curran, S.; Murray, G.I. The structure, regulation, and function of human matrix metalloproteinase-13 (2002), Crit. Rev. Biochem. Mol. Biol., 37, 149-166.
[Knaeuper 1997] Knaeuper, V.; Cowell, S.; Smith, B.; Lopez-Otin, C.; O'Shea, M.; Morris, H.; Zardi, L.; Murphy, G. The role of the C-terminal domain of human collagenase-3 (MMP-13) in the activation of procollagenase-3, substrate specificity, and tissue inhibitor of metalloproteinase interaction (1997), J. Biol. Chem., 272, 7608-7616.
[Barmina 1999] Barmina, O.Y.; Walling, H.W.; Fiacco, G.J.; Freije, J.M.; Lopez-Otin, C.; Jeffrey, J.J.; Partridge, N.C. Collagenase-3 binds to a specific receptor and requires the low density lipoprotein receptor-related protein for internalization (1999), J. Biol. Chem., 274, 30087-30093.
[Botos 1999] Botos, I.; Meyer, E.; Swanson, S.M.; Lemaitre, V.; Eeckhout, Y.; Meyer, E.F. Structure of recombinant mouse collagenase-3 (MMP-13) (1999), J. Mol. Biol., 292, 837-844.
[Kohno 2006] Kohno, T.; Hochigai, H.; Yamashita, E.; Tsukihara, T.; Kanaoka, M. Crystal structures of the catalytic domain of human stromelysin-1 (MMP-3) and collagenase-3 (MMP-13) with a hydroxamic acid inhibitor SM-25453 (2006), Biochem. Biophys. Res. Commun., 344, 315-322.
[Bikadi 2006] Bikadi, Z.; Hazai, E.; Zsila, F.; Lockwood, S.F. Molecular modeling of non-covalent binding of homochiral (3S,3S)-astaxanthin to matrix metalloproteinase-13 (MMP-13) (2006), Bioorg. Med. Chem., 14, 5451-5458.
[Noe 2004] Noe, M.C.; Snow, S.L.; Wolf-Gouveia, L.A.; Mitchell, P.G.; Lopresti-Morrow, L.; Reeves, L.M.; Yocum, S.A.; Liras, J.L.; Vaughn, M. 3-Hydroxy-4-arylsulfonyltetrahydropyranyl-3-hydroxamic acids are novel inhibitors of MMP-13 and aggrecanase (2004), Bioorg. Med. Chem. Lett., 14, 4727-4730.
[Kim 2005] Kim, S.H.; Pudzianowski, A.T.; Leavitt, K.J.; Barbosa, J.; McDonnell, P.A.; Metzler, W.J.; Rankin, B.M.; Liu, R.; Vaccaro, W.; Pitts, W. Structure-based design of potent and selective inhibitors of collagenase-3 (MMP-13) (2005), Bioorg. Med. Chem. Lett., 15, 1101-1106.
[Reiter 2006] Reiter, L.A.; Freeman-Cook, K.D.; Jones, C.S.; Martinelli, G.J.; Antipas, A.S.; Berliner, M.A.; Datta, K.; Downs, J.T.; Eskra, J.D.; Forman, M.D.; Greer, E.M.; Guzman, R.; Hardink, J.R.; Janat, F.; Keene, N.F.; Laird, E.R.; Liras, J.L.; Lopresti-Morrow, L.L.; Mitchell, P.G.; Pandit, J.; Robertson, D.; Sperger, D. Potent, selective pyrimidinetrione-based inhibitors of MMP-13 (2006), Bioorg. Med. Chem. Lett., 16, 5822-5826.
[Danfelter 2007] Danfelter, M.; Oennerfjord, P.; Heinegard, D. Fragmentation of proteins in cartilage treated with interleukin-1: Specific cleavage of type IX collagen by matrix metalloproteinase 13 releases the NC4 domain (2007), J. Biol. Chem., 282, 36933-36941.
[Leivonen 2006] Leivonen, S.K.; Ala-Aho, R.; Koli, K.; Grenman, R.; Peltonen, J.; Kaehaeri, V.M. Activation of Smad signaling enhances collagenase-3 (MMP-13) expression and invasion of head and neck squamous carcinoma cells (2006), Oncogene, 25, 2588-2600.
[Li 2008] Li, J.J.; Nahra, J.; Johnson, A.R.; Bunker, A.; OBrien, P.; Yue, W.S.; Ortwine, D.F.; Man, C.F.; Baragi, V.; Kilgore, K.; Dyer, R.D.; Han, H.K. Quinazolinones and pyrido[3,4-d]pyrimidin-4-ones as orally active and specific matrix metalloproteinase-13 inhibitors for the treatment of osteoarthritis (2008), J. Med. Chem., 51, 835-841.
[Monovich 2009] Monovich, L.G.; Tommasi, R.A.; Fujimoto, R.A.; Blancuzzi, V.; Clark, K.; Cornell, W.D.; Doti, R.; Doughty, J.; Fang, J.; Farley, D.; Fitt, J.; Ganu, V.; Goldberg, R.; Goldstein, R.; Lavoie, S.; Kulathila, R.; Macchia, W.; Parker, D.T.; Melton, R.; OByrne, E.; Pastor, G.; Pellas, T.; Quadros, E.; Reel, N. Discovery of potent, selective, and orally active carboxylic acid based inhibitors of matrix metalloproteinase-13 (2009), J. Med. Chem., 52, 3523-3538.
[Kolodziej 2010a] Kolodziej, S.A.; Hockerman, S.L.; Boehm, T.L.; Carroll, J.N.; DeCrescenzo, G.A.; McDonald, J.J.; Mischke, D.A.; Munie, G.E.; Fletcher, T.R.; Rico, J.G.; Stehle, N.W.; Swearingen, C.; Becker, D.P. Orally bioavailable dual MMP-1/MMP-14 sparing, MMP-13 selective alpha-sulfone hydroxamates (2010), Bioorg. Med. Chem. Lett., 20, 3557-3560.
[Lausch 2009] Lausch, E.; Keppler, R.; Hilbert, K.; Cormier-Daire, V.; Nikkel, S.; Nishimura, G.; Unger, S.; Spranger, J.; Superti-Furga, A.; Zabel, B. Mutations in MMP9 and MMP13 determine the mode of inheritance and the clinical spectrum of metaphyseal anadysplasia (2009), Am. J. Hum. Genet., 85, 168-178.
[Baragi 2009] Baragi, V.M.; Becher, G.; Bendele, A.M.; Biesinger, R.; Bluhm, H.; Boer, J.; Deng, H.; Dodd, R.; Essers, M.; Feuerstein, T. et al. A new class of potent matrix metalloproteinase 13 inhibitors for potential treatment of osteoarthritis: Evidence of histologic and clinical efficacy without musculoskeletal toxicity in rat models (2009), Arthritis Rheum., 60, 2008-2018.
[Cheng 2009] Cheng, C.; Tempel, D.; van Haperen, R.; van Damme, L.; Alguer, M.; Krams, R.; de Crom, R. Activation of MMP8 and MMP13 by angiotensin II correlates to severe intra-plaque hemorrhages and collagen breakdown in atherosclerotic lesions with a vulnerable phenotype (2009), Atherosclerosis, 204, 26-33.
[Lu 2010] Lu, D.Y.; Leung, Y.M.; Cheung, C.W.; Chen, Y.R.; Wong, K.L. Glial cell line-derived neurotrophic factor induces cell migration and matrix metalloproteinase-13 expression in glioma cells (2010), Biochem. Pharmacol., 80, 1201-1209.
[Li 2009] Li, W.; Hu, Y.; Li, J.; Thomason, J.R.; DeVincentis, D.; Du, X.; Wu, J.; Hotchandani, R.; Rush, T.S.; Skotnicki, J.S.; Tam, S.; Chockalingam, P.S.; Morris, E.A.; Levin, J.I. 3,4-Disubstituted benzofuran P1 MMP-13 inhibitors: optimization of selectivity and reduction of protein binding (2009), Bioorg. Med. Chem. Lett., 19, 4546-4550.
[Heim-Riether 2009] Heim-Riether, A.; Taylor, S.J.; Liang, S.; Gao, D.A.; Xiong, Z.; Michael August, E.; Collins, B.K.; Farmer, B.T.; Haverty, K.; Hill-Drzewi, M.; Junker, H.D.; Mariana Margarit, S.; Moss, N.; Neumann, T.; Proudfoot, J.R.; Keenan, L.S.; Sekul, R.; Zhang, Q.; Li, J.; Farrow, N.A. Improving potency and selectivity of a new class of non-Zn-chelating MMP-13 inhibitors (2009), Bioorg. Med. Chem. Lett., 19, 5321-5324.
[Kolodziej 2010b] Kolodziej, S.A.; Hockerman, S.L.; DeCrescenzo, G.A.; McDonald, J.J.; Mischke, D.A.; Munie, G.E.; Fletcher, T.R.; Stehle, N.; Swearingen, C.; Becker, D.P. MMP-13 selective isonipecotamide alpha-sulfone hydroxamates (2010), Bioorg. Med. Chem. Lett., 20, 3561-3564.
[Gao 2010] Gao, D.A.; Xiong, Z.; Heim-Riether, A.; Amodeo, L.; August, E.M.; Cao, X.; Ciccarelli, L.; Collins, B.K.; Harrington, K.; Haverty, K.; Hill-Drzewi, M.; Li, X.; Liang, S.; Margarit, S.M.; Moss, N.; Nagaraja, N.; Proudfoot, J.; Roman, R.; Schlyer, S.; Keenan, L.S.; Taylor, S.; Wellenzohn, B.; Wiedenmayer, D.; Li, J.; Farrow, N.A. SAR studies of non-zinc-chelating MMP-13 inhibitors: improving selectivity and metabolic stability (2010), Bioorg. Med. Chem. Lett., 20, 5039-5043.
[Schnute 2010] Schnute, M.E.; OBrien, P.M.; Nahra, J.; Morris, M.; Howard Roark, W.; Hanau, C.E.; Ruminski, P.G.; Scholten, J.A.; Fletcher, T.R.; Hamper, B.C.; Carroll, J.N.; Patt, W.C.; Shieh, H.S.; Collins, B.; Pavlovsky, A.G.; Palmquist, K.E.; Aston, K.W.; Hitchcock, J.; Rogers, M.D.; McDonald, J.; Johnson, A.R.; Munie, G.E. Discovery of (pyridin-4-yl)-2H-tetrazole as a novel scaffold to identify highly selective matrix metalloproteinase-13 inhibitors for the treatment of osteoarthritis (2010), Bioorg. Med. Chem. Lett., 20, 576-580.
[Varga 2009] Varga, F.; Rumpler, M.; Spitzer, S.; Karlic, H.; Klaushofer, K. Osteocalcin attenuates T3- and increases vitamin D3-induced expression of MMP-13 in mouse osteoblasts (2009), Endocr. J., 56, 441-450.
[Mak 2010] Mak, I.W.; Seidlitz, E.P.; Cowan, R.W.; Turcotte, R.E.; Popovic, S.; Wu, W.C.; Singh, G.; Ghert, M. Evidence for the role of matrix metalloproteinase-13 in bone resorption by giant cell tumor of bone (2010), Hum. Pathol., 41, 1320-1329.
[Yang 2009] Yang, C.M.; Hsieh, H.L.; Yao, C.C.; Hsiao, L.D.; Tseng, C.P.; Wu, C.B. Protein kinase C-delta transactivates platelet-derived growth factor receptor-alpha in mechanical strain-induced collagenase 3 (matrix metalloproteinase-13) expression by osteoblast-like cells (2009), J. Biol. Chem., 284, 26040-26050.
[Lu 2009] Lu, D.Y.; Yu, W.H.; Yeh, W.L.; Tang, C.H.; Leung, Y.M.; Wong, K.L.; Chen, Y.F.; Lai, C.H.; Fu, W.M. Hypoxia-induced matrix metalloproteinase-13 expression in astrocytes enhances permeability of brain endothelial cells (2009), J. Cell. Physiol., 220, 163-173.
[Nuti 2009] Nuti, E.; Casalini, F.; Avramova, S.I.; Santamaria, S.; Cercignani, G.; Marinelli, L.; La Pietra, V.; Novellino, E.; Orlandini, E.; Nencetti, S.; Tuccinardi, T.; Martinelli, A.; Lim, N.H.; Visse, R.; Nagase, H.; Rossello, A. N-O-isopropyl sulfonamido-based hydroxamates: design, synthesis and biological evaluation of selective matrix metalloproteinase-13 inhibitors as potential therapeutic agents for osteoarthritis (2009), J. Med. Chem., 52, 4757-4773.
[Julovi 2010] Julovi, S.M.; Ito, H.; Nishitani, K.; Jackson, C.J.; Nakamura, T. Hyaluronan inhibits matrix metalloproteinase-13 in human arthritic chondrocytes via CD44 and P38 (2010), J. Orthop. Res., 29, 258-264.
[Kimura 2009] Kimura, H.; Yukitake, H.; Suzuki, H.; Tajima, Y.; Gomaibashi, K.; Morimoto, S.; Funabashi, Y.; Yamada, K.; Takizawa, M. The chondroprotective agent ITZ-1 inhibits interleukin-1beta-induced matrix metalloproteinase-13 production and suppresses nitric oxide-induced chondrocyte death (2009), J. Pharmacol. Sci., 110, 201-211.
[Li 2011] Li, J.J.; Johnson, A.R. Selective MMP13 inhibitors (2011), Med. Res. Rev., 31, 863-894.
[Leonardi 2010] Leonardi, R.; Matthews, J.B.; Caltabiano, R.; Greco, M.; Lombardo, C.; Loreto, C.; Santarelli, A.; Muzio, L.L. MMP-13 expression in keratocyst odontogenic tumour associated with NBCCS and sporadic keratocysts (2010), Oral Dis., 16, 795-800.
[Kothapalli 2010] Kothapalli, R.; Khan, A.M.; Basappa, A.M.; Gopalsamy, A.; Chong, Y.S.; Annamalai, L. Cheminformatics-based drug design approach for identification of inhibitors targeting the characteristic residues of MMP-13 hemopexin domain (2010), PLoS ONE, 5, e12494.
[Li 2010] Li, C.H.; Cheng, Y.W.; Liao, P.L.; Yang, Y.T.; Kang, J.J. Chloramphenicol causes mitochondrial stress, decreases ATP biosynthesis, induces matrix metalloproteinase-13 expression, and solid-tumor cell invasion (2010), Toxicol. Sci., 116, 140-150.
[Fobian 2011] Fobian, Y.M.; Freskos, J.N.; Barta, T.E.; Bedell, L.J.; Heintz, R.; Kassab, D.J.; Kiefer, J.R.; Mischke, B.V.; Molyneaux, J.M.; Mullins, P.; Munie, G.E.; Becker, D.P. MMP-13 selective alpha-sulfone hydroxamates: Identification of selective P1 amides (2011), Bioorg. Med. Chem. Lett., 21, 2823-2825.
[De Savi 2011] De Savi, C.; Morley, A.D.; Ting, A.; Nash, I.; Karabelas, K.; Wood, C.M.; James, M.; Norris, S.J.; Karoutchi, G.; Rankine, N.; Hamlin, G.; Macfaul, P.A.; Ryan, D.; Baker, S.V.; Hargreaves, D.; Gerhardt, S. Selective non zinc binding inhibitors of MMP13 (2011), Bioorg. Med. Chem. Lett., 21, 4215-4219.
[Tommasi 2011] Tommasi, R.A.; Weiler, S.; McQuire, L.W.; Rogel, O.; Chambers, M.; Clark, K.; Doughty, J.; Fang, J.; Ganu, V.; Grob, J.; Goldberg, R.; Goldstein, R.; Lavoie, S.; Kulathila, R.; Macchia, W.; Melton, R.; Springer, C.; Walker, M.; Zhang, J.; Zhu, L.; Shultz, M. Potent and selective 2-naphthylsulfonamide substituted hydroxamic acid inhibitors of matrix metalloproteinase-13 (2011), Bioorg. Med. Chem. Lett., 21, 6440-6445.
[Vicini 2011] Vicini, P.; Crasc์, L.; Incerti, M.; Ronsisvalle, S.; Cardile, V.; Panico, A. Benzisothiazolyliminothiazolidin-4-ones with chondroprotective properties: Searching for potent and selective inhibitors of MMP-13 (2011), ChemMedChem, 6, 1199-1202.
[Taylor 2011] Taylor, S.J.; Abeywardane, A.; Liang, S.; Muegge, I.; Padyana, A.K.; Xiong, Z.; Hill-Drzewi, M.; Farmer, B.; Li, X.; Collins, B.; Li, J.X.; Heim-Riether, A.; Proudfoot, J.; Zhang, Q.; Goldberg, D.; Zuvela-Jelaska, L.; Zaher, H.; Li, J.; Farrow, N.A. Fragment-based discovery of indole inhibitors of matrix metalloproteinase-13 (2011), J. Med. Chem., 54, 8174-8187.
[Nara 2014a] Nara, H.; Sato, K.; Naito, T.; Mototani, H.; Oki, H.; Yamamoto, Y.; Kuno, H.; Santou, T.; Kanzaki, N.; Terauchi, J.; Uchikawa, O.; Kori, M. Thieno[2,3-d]pyrimidine-2-carboxamides bearing a carboxybenzene group at 5-position: Highly potent, selective, and orally available MMP-13 inhibitors interacting with the S1'' binding site (2014), Bioorg. Med. Chem., 22, 5487-5505.
[Filomia 2012] Filomia, F.; Saxena, P.; Durante, C.; De Rienzo, F.; Cocchi, M.; Menziani, M. Computational insights into ADAMTS4, ADAMTS5 and MMP13 inhibitor selectivity (2012), Mol. Inform., 31, 421-430.
[Zhang 2016] Zhang, X.; Wang, J.; Liu, M.; Wang, S.; Zhang, H.; Zhao, Y. Cloning, expression, purification, and characterization of the catalytic domain of sika deer MMP-13 (2016), Protein Expr. Purif., 127, 16-21 .